Complex: Respiratory chain complex I (gamma subunit) mitochondrial
Species: Bos taurus
Database: CORUM
Description: Complex I couples the transfer of two electrons from NADH to ubiquinone to the translocation of four protons across the mitochondrial inner membrane.Complex I is an L-shaped molecule with one arm embedded in the mitochondrial inner membane and one arm protruding into the matrix, the peripheral arm.The assembly of complex I is a semi-sequential process in which different preassembled subcomplexes are joined to form the holoenzyme.
Synonyms: NADH:ubiquinone oxidoreductase (EC 1.6.5.3) gamma subunit
Functions: protein complex assembly; hydrogen transport; respiratory electron transport chain; mitochondrial inner membrane; oxidative phosphorylation; aerobic respiration
Purification: blue native page; prediction
Reference: PMID 15317750

Subunits (13):
- ND4L (NADH dehydrogenase subunit 4L): NADH-ubiquinone oxidoreductase chain 4L
- NDUFA1 (NADH:ubiquinone oxidoreductase subunit A1): NADH dehydrogenase [ubiquinone] 1 alpha subcomplex subunit 1
- NDUFA3 (NADH:ubiquinone oxidoreductase subunit A3): NADH dehydrogenase [ubiquinone] 1 alpha subcomplex subunit 3
- NDUFC1 (NADH:ubiquinone oxidoreductase subunit C1): NADH dehydrogenase [ubiquinone] 1 subunit C1, mitochondrial
- NDUFS5 (NADH:ubiquinone oxidoreductase subunit S5): NADH dehydrogenase [ubiquinone] iron-sulfur protein 5
- NDUFA10 (NADH:ubiquinone oxidoreductase subunit A10): NADH dehydrogenase [ubiquinone] 1 alpha subcomplex subunit 10, mitochondrial
- NDUFA8 (NADH:ubiquinone oxidoreductase subunit A8): NADH dehydrogenase [ubiquinone] 1 alpha subcomplex subunit 8
- ND6 (NADH dehydrogenase subunit 6): NADH-ubiquinone oxidoreductase chain 6
- NDUFA9 (NADH:ubiquinone oxidoreductase subunit A9): NADH dehydrogenase [ubiquinone] 1 alpha subcomplex subunit 9, mitochondrial
- NDUFA6 (NADH:ubiquinone oxidoreductase subunit A6): NADH dehydrogenase [ubiquinone] 1 alpha subcomplex subunit 6
- ND3 (NADH dehydrogenase subunit 3): NADH-ubiquinone oxidoreductase chain 3
- MT-ND1: NADH-ubiquinone oxidoreductase chain 1
- ND2 (NADH dehydrogenase subunit 2): NADH-ubiquinone oxidoreductase chain 2
